Particulate Matter (part 14 of 42)
Mus musculus, Comparative Toxicogenomics Database, MeSH D052638

- [Tobacco Smoke Pollution results in increased abundance of Particulate Matter] which results in increased expression of GSDMD protein (PMID 37987454)
- [Soot results in increased abundance of Particulate Matter] which results in increased expression of GSE1 mRNA (PMID 37981204)
- [Air Pollutants results in increased abundance of Particulate Matter] which results in increased expression of GSG1L mRNA (PMID 32579111)
- [Air Pollutants results in increased abundance of Particulate Matter] which results in increased expression of GSG2 mRNA (PMID 29883952)
- [Air Pollutants results in increased abundance of Particulate Matter] which results in decreased expression of GSN mRNA (PMID 34416640)
- [Particulate Matter results in increased abundance of Nitrates] which results in increased expression of GSN mRNA (PMID 35964746)
- NFE2L2 gene mutant form inhibits the reaction [Particulate Matter results in increased expression of GSR mRNA] (PMID 18614404)
- [[Particulate Matter co-treated with Water] results in increased abundance of Metals] which results in increased expression of GSR mRNA (PMID 29335169)
- NFE2L2 gene mutant form inhibits the reaction [Particulate Matter results in increased expression of GSTA3 mRNA] (PMID 18614404)
- [Air Pollutants results in increased abundance of Particulate Matter] which results in increased expression of GSTA4 mRNA (PMID 32579111)
- NFE2L2 gene mutant form inhibits the reaction [Particulate Matter results in increased expression of GSTM1 mRNA] (PMID 18614404)
- NFE2L2 gene mutant form inhibits the reaction [Particulate Matter results in increased expression of GSTP2 mRNA] (PMID 18614404)
- [Air Pollutants results in increased abundance of Particulate Matter] which results in increased expression of GSTP3 mRNA (PMID 36008994)
- [Soot results in increased abundance of Particulate Matter] which results in increased expression of GTF2A1 mRNA (PMID 37981204)
- [Particulate Matter results in increased abundance of Nitrates] which results in increased expression of GTF2F1 mRNA (PMID 35964746)
- [Air Pollutants results in increased abundance of Particulate Matter] which results in increased expression of GTF2F2 mRNA (PMID 32579111)
- [Particulate Matter results in increased abundance of Nitrates] which results in increased expression of GTF2H1 mRNA (PMID 35964746)
- [Air Pollutants results in increased abundance of Particulate Matter] which results in increased expression of GTF2H5 mRNA (PMID 32579111)
- [Air Pollutants results in increased abundance of Particulate Matter] which results in increased expression of GTF3C6 mRNA (PMID 32579111)
- [Particulate Matter results in increased abundance of Nitrates] which results in increased expression of GTF3C6 mRNA (PMID 35964746)
- [Particulate Matter results in increased abundance of Nitrates] which results in increased expression of GTPBP1 mRNA (PMID 35964746)
- [Air Pollutants results in increased abundance of Particulate Matter] which results in increased expression of GTPBP2 mRNA (PMID 32579111, 36008994)
- [Air Pollutants results in increased abundance of Particulate Matter] which results in increased expression of GT(ROSA)26SOR mRNA (PMID 32579111)
- [Air Pollutants results in increased abundance of Particulate Matter] which results in increased expression of GUCA2B mRNA (PMID 39002939)
- [Particulate Matter results in increased abundance of Nitrates] which results in increased expression of GUCD1 mRNA (PMID 35964746)
- [Particulate Matter results in increased abundance of Nitrates] which results in increased expression of GUCY1B1 mRNA (PMID 35964746)
- [Particulate Matter results in increased abundance of Nitrates] which results in increased expression of GUK1 mRNA (PMID 35964746)
- [Air Pollutants results in increased abundance of Particulate Matter] which results in increased expression of GVIN1 mRNA (PMID 36008994)
- [Air Pollutants results in increased abundance of Particulate Matter] which results in increased expression of GVIN2 mRNA (PMID 36008994)
- [Air Pollutants results in increased abundance of Particulate Matter] which results in increased expression of GVIN-PS2 mRNA (PMID 36008994)
- [Air Pollutants results in increased abundance of Particulate Matter] which results in increased expression of GVIN-PS3 mRNA (PMID 36008994)
- [Air Pollutants results in increased abundance of Particulate Matter] which results in increased expression of GVIN-PS5 mRNA (PMID 36008994)
- [Air Pollutants results in increased abundance of Particulate Matter] which results in increased expression of GYPA mRNA (PMID 39002939)
- [Air Pollutants results in increased abundance of Particulate Matter] which results in increased expression of GYS1 mRNA (PMID 30682754, 32579111)
- [Vehicle Emissions results in increased abundance of Particulate Matter] which affects the methylation of H13 intron (PMID 30975218)
- [Air Pollutants results in increased abundance of Particulate Matter] which results in decreased expression of H1F5 mRNA (PMID 36008994)
- [Vehicle Emissions results in increased abundance of Particulate Matter] which affects the expression of H1F9 mRNA (PMID 36293318)
- [Particulate Matter results in increased abundance of Nitrates] which results in increased expression of H2-AA mRNA (PMID 35964746)
- [Vehicle Emissions results in increased abundance of Particulate Matter] which results in increased expression of H2-AA mRNA (PMID 31568751)
- [Particulate Matter results in increased abundance of Nitrates] which results in increased expression of H2-AB1 mRNA (PMID 35964746)
- [Air Pollutants results in increased abundance of Particulate Matter] which results in decreased expression of H2AC10 mRNA (PMID 36008994)
- [Air Pollutants results in increased abundance of Particulate Matter] which results in decreased expression of H2AC11 mRNA (PMID 36008994)
- [Air Pollutants results in increased abundance of Particulate Matter] which results in decreased expression of H2AC22 mRNA (PMID 36008994)
- [Air Pollutants results in increased abundance of Particulate Matter] which results in decreased expression of H2AC4 mRNA (PMID 36008994)
- [Air Pollutants results in increased abundance of Particulate Matter] which results in decreased expression of H2AX mRNA (PMID 36008994)
- Melatonin inhibits the reaction [[Particulate Matter co-treated with Dietary Fats] results in increased phosphorylation of H2AX protein] (PMID 37994397)
- [Particulate Matter co-treated with Dietary Fats] results in increased phosphorylation of H2AX protein (PMID 37994397)
- [Particulate Matter results in increased abundance of Nitrates] which results in increased expression of H2AX mRNA (PMID 35964746)
- [Air Pollutants results in increased abundance of Particulate Matter] which results in increased expression of H2AZ2 mRNA (PMID 32579111)
- [Particulate Matter results in increased abundance of Nitrates] which results in increased expression of H2AZ2 mRNA (PMID 35964746)
- [Air Pollutants results in increased abundance of Particulate Matter] which results in decreased expression of H2BC12 mRNA (PMID 36008994)
- [Air Pollutants results in increased abundance of Particulate Matter] which results in decreased expression of H2BC13 mRNA (PMID 36008994)
- [Air Pollutants results in increased abundance of Particulate Matter] which results in decreased expression of H2BC15 mRNA (PMID 36008994)
- [Particulate Matter results in increased abundance of Nitrates] which results in increased expression of H2BC15 mRNA (PMID 35964746)
- [Particulate Matter results in increased abundance of Nitrates] which results in decreased expression of H2BC22 mRNA (PMID 35964746)
- [Air Pollutants results in increased abundance of Particulate Matter] which results in decreased expression of H2BC6 mRNA (PMID 36008994)
- [Air Pollutants results in increased abundance of Particulate Matter] which results in decreased expression of H2BC8 mRNA (PMID 36008994)
- [Particulate Matter results in increased abundance of Nitrates] which results in increased expression of H2-D1 mRNA (PMID 35964746)
- [Particulate Matter results in increased abundance of Nitrates] which results in increased expression of H2-DMA mRNA (PMID 35964746)
- [Particulate Matter results in increased abundance of Nitrates] which results in increased expression of H2-DMB1 mRNA (PMID 35964746)
- [Particulate Matter results in increased abundance of Nitrates] which results in increased expression of H2-DMB2 mRNA (PMID 35964746)
- [Particulate Matter results in increased abundance of Nitrates] which results in increased expression of H2-EB1 mRNA (PMID 35964746)
- [Particulate Matter results in increased abundance of Nitrates] which results in increased expression of H2-EB2 mRNA (PMID 35964746)
- [Particulate Matter results in increased abundance of Nitrates] which results in increased expression of H2-K1 mRNA (PMID 35964746)
- [Air Pollutants results in increased abundance of Particulate Matter] which results in increased expression of H2-L mRNA (PMID 30682754)
- [H2-M10.4 gene mutant form affects the susceptibility to Particulate Matter] which results in increased expression of H2-M10.4 mRNA (PMID 21222557, 21222557)
- [Air Pollutants results in increased abundance of Particulate Matter] which results in increased expression of H2-M2 mRNA (PMID 34416640)
- [Particulate Matter results in increased abundance of Nitrates] which results in increased expression of H2-M3 mRNA (PMID 35964746)
- [Particulate Matter results in increased abundance of Nitrates] which results in increased expression of H2-OA mRNA (PMID 35964746)
- [Particulate Matter results in increased abundance of Nitrates] which results in increased expression of H2-OB mRNA (PMID 35964746)
- [Air Pollutants results in increased abundance of Particulate Matter] which results in increased expression of H2-Q10 mRNA (PMID 36008994)
- [Particulate Matter results in increased abundance of Nitrates] which results in increased expression of H2-Q4 mRNA (PMID 35964746)
- [Air Pollutants results in increased abundance of Particulate Matter] which results in increased expression of H2-T22 mRNA (PMID 30682754)
- [Air Pollutants results in increased abundance of Particulate Matter] which results in increased expression of H2-T23 mRNA (PMID 30682754)
- [Particulate Matter results in increased abundance of Nitrates] which results in increased expression of H2-T23 mRNA (PMID 35964746)
- [Air Pollutants results in increased abundance of Particulate Matter] which results in decreased expression of H2-T24 mRNA (PMID 34416640)
- [Particulate Matter results in increased abundance of Nitrates] which results in increased expression of H2-T24 mRNA (PMID 35964746)
- [Air Pollutants results in increased abundance of Particulate Matter] which results in increased expression of H2-T3 mRNA (PMID 34416640)
- [Air Pollutants results in increased abundance of Particulate Matter] which results in decreased expression of H3C1 mRNA (PMID 36008994)
- [Air Pollutants results in increased abundance of Particulate Matter] which results in increased expression of H3F3B mRNA (PMID 32579111)
- [Air Pollutants results in increased abundance of Particulate Matter] which results in decreased expression of H4C14 mRNA (PMID 29883952)
- [Air Pollutants results in increased abundance of Particulate Matter] which results in decreased expression of H4C6 mRNA (PMID 29883952)
- [Particulate Matter results in increased abundance of Nitrates] which results in increased expression of HAAO mRNA (PMID 35964746)
- [Air Pollutants results in increased abundance of Particulate Matter] which results in increased expression of HABP2 mRNA (PMID 29883952)
- [Air Pollutants results in increased abundance of Particulate Matter] which results in increased expression of HACD1 mRNA (PMID 32579111)
- [Particulate Matter results in increased abundance of Nitrates] which results in increased expression of HACD3 mRNA (PMID 35964746)
- [Air Pollutants results in increased abundance of Particulate Matter] which results in decreased expression of HACD4 mRNA (PMID 36008994)
- [Particulate Matter results in increased abundance of Nitrates] which results in increased expression of HACD4 mRNA (PMID 35964746)
- [Air Pollutants results in increased abundance of Particulate Matter] which results in increased expression of HADH mRNA (PMID 32579111)
- [Air Pollutants results in increased abundance of Particulate Matter] which results in decreased expression of HAL mRNA (PMID 34356074)
- [Vehicle Emissions results in increased abundance of Particulate Matter] which results in increased expression of HAP1 mRNA (PMID 34429070)
- [Vehicle Emissions results in increased abundance of Particulate Matter] which results in decreased expression of HAS1 mRNA (PMID 34429070)
- [Air Pollutants results in increased abundance of Particulate Matter] which results in increased expression of HAUS2 mRNA (PMID 32579111)
- [[Air Pollutants results in increased abundance of Particulate Matter] which co-treated with Lipopolysaccharides] results in increased expression of HAVCR1 protein (PMID 35098763)
- [Air Pollutants results in increased abundance of Particulate Matter] which results in increased expression of HAVCR1 protein (PMID 37263574)
- [Vitamin B 6 co-treated with Vitamin B 12 co-treated with Folic Acid] inhibits the reaction [[Air Pollutants results in increased abundance of Particulate Matter] which results in increased expression of HAVCR1 protein] (PMID 37263574)
- [Air Pollutants results in increased abundance of Particulate Matter] which results in decreased expression of HAVCR2 mRNA (PMID 29883952)
- [Particulate Matter results in increased abundance of Nitrates] which results in increased expression of HAX1 mRNA (PMID 35964746)
- [Vehicle Emissions results in increased abundance of Particulate Matter] which results in decreased expression of HAX1 mRNA (PMID 36246901)
- [Air Pollutants results in increased abundance of Particulate Matter] which results in decreased expression of HBA-A1 mRNA (PMID 33241196)
- [Air Pollutants results in increased abundance of Particulate Matter] which results in decreased expression of HBA-A2 mRNA (PMID 34416640)
- [Particulate Matter results in increased abundance of Nitrates] which results in increased expression of HBA-A2 mRNA (PMID 35964746)
- [Vehicle Emissions results in increased abundance of Particulate Matter] which results in decreased expression of HBB-BS mRNA (PMID 31568751)
- [Air Pollutants results in increased abundance of Particulate Matter] which results in decreased expression of HBB-BT mRNA (PMID 34416640)
- [Particulate Matter results in increased abundance of Nitrates] which results in increased expression of HBB-BT mRNA (PMID 35964746)
- [Particulate Matter results in increased abundance of Nitrates] which results in decreased expression of HBB-Y mRNA (PMID 35964746)
- [Air Pollutants results in increased abundance of Particulate Matter] which results in increased expression of HBEGF mRNA (PMID 36008994)
- [Air Pollutants results in increased abundance of Particulate Matter] which affects the expression of HBQ1A mRNA (PMID 32636363)
- [Air Pollutants results in increased abundance of Particulate Matter] which results in increased expression of HCAR2 mRNA (PMID 36008994)
- [Particulate Matter results in increased abundance of Nitrates] which results in increased expression of HCFC1 mRNA (PMID 35964746)
- [Air Pollutants results in increased abundance of Particulate Matter] which results in increased expression of HCK mRNA (PMID 36008994)
- [Particulate Matter results in increased abundance of Nitrates] which results in increased expression of HCLS1 mRNA (PMID 35964746)
- [Air Pollutants results in increased abundance of Particulate Matter] which results in increased expression of HCN3 mRNA (PMID 39002939)
- [Air Pollutants results in increased abundance of Particulate Matter] which results in decreased expression of HDAC1 mRNA (PMID 32579111, 33241196)
- [Particulate Matter results in increased abundance of Nitrates] which results in increased expression of HDAC1 mRNA (PMID 35964746)
- [Particulate Matter results in increased abundance of Nitrates] which results in increased expression of HDAC10 mRNA (PMID 35964746)
- [Air Pollutants results in increased abundance of Particulate Matter] which results in decreased expression of HDAC11 mRNA (PMID 29883952)
- [Air Pollutants results in increased abundance of Particulate Matter] which results in decreased expression of HDAC2 mRNA (PMID 33241196)
- [Air Pollutants results in increased abundance of Particulate Matter] which results in decreased expression of HDAC3 mRNA (PMID 33241196)
- [Air Pollutants results in increased abundance of Particulate Matter] which results in increased expression of HDAC5 mRNA (PMID 32579111)
- [Particulate Matter results in increased abundance of Nitrates] which results in increased expression of HDAC5 mRNA (PMID 35964746)
- [Air Pollutants results in increased abundance of Particulate Matter] which results in increased expression of HDAC7 mRNA (PMID 32579111)
- [Air Pollutants results in increased abundance of Particulate Matter] which results in increased expression of HDC mRNA (PMID 36008994)
- [Vehicle Emissions results in increased abundance of Particulate Matter] which results in increased expression of HDC mRNA (PMID 34429070)
- [Air Pollutants results in increased abundance of Particulate Matter] which results in decreased expression of HDGF mRNA (PMID 29883952)
- [Particulate Matter results in increased abundance of Nitrates] which results in increased expression of HEATR1 mRNA (PMID 35964746)
- [Air Pollutants results in increased abundance of Particulate Matter] which results in increased expression of HEBP2 mRNA (PMID 29883952)
- [Air Pollutants results in increased abundance of Particulate Matter] which results in increased expression of HECTD3 mRNA (PMID 32579111)
- [Air Pollutants results in increased abundance of Particulate Matter] which results in increased expression of HECW1 mRNA (PMID 34356074)
- [Air Pollutants results in increased abundance of Particulate Matter] which results in increased expression of HELZ2 mRNA (PMID 34356074, 36008994)
- [Particulate Matter results in increased abundance of Nitrates] which results in increased expression of HELZ2 mRNA (PMID 35964746)
- [Air Pollutants results in increased abundance of Particulate Matter] which results in decreased expression of HEPHL1 mRNA (PMID 32579111)
- [Air Pollutants results in increased abundance of Particulate Matter] which results in increased expression of HERC6 mRNA (PMID 36008994)
- [Particulate Matter results in increased abundance of Nitrates] which results in increased expression of HERPUD2 mRNA (PMID 35964746)
- [Particulate Matter results in increased abundance of Nitrates] which results in increased expression of HES6 mRNA (PMID 35964746)
- [Particulate Matter results in increased abundance of Nitrates] which results in increased expression of HEXA mRNA (PMID 35964746)
- [Air Pollutants results in increased abundance of Particulate Matter] which results in increased expression of HEXB mRNA (PMID 32579111)
- [Particulate Matter results in increased abundance of Nitrates] which results in increased expression of HEXIM1 mRNA (PMID 35964746)
- [Vehicle Emissions results in increased abundance of Particulate Matter] which results in decreased expression of HFE mRNA (PMID 36246901)
- [Particulate Matter results in increased abundance of Nitrates] which results in increased expression of HGH1 mRNA (PMID 35964746)
- [Air Pollutants results in increased abundance of Particulate Matter] which results in increased expression of HGS mRNA (PMID 32579111)
- [Air Pollutants results in increased abundance of Particulate Matter] which results in decreased expression of HHEX mRNA (PMID 33241196)
- [Particulate Matter results in increased abundance of Nitrates] which results in increased expression of HHEX mRNA (PMID 35964746)
- [Air Pollutants results in increased abundance of Particulate Matter] which results in increased expression of HHIPL1 mRNA (PMID 32579111)
- [Air Pollutants results in increased abundance of Particulate Matter] which results in increased expression of HIBADH mRNA (PMID 32579111)
- [Air Pollutants results in increased abundance of Particulate Matter] which results in increased expression of HIF1A mRNA (PMID 30682754)
- [Air Pollutants results in increased abundance of Particulate Matter] which results in increased expression of HINFP mRNA (PMID 32579111)
- [Vehicle Emissions results in increased abundance of Particulate Matter] which results in increased expression of HINT2 mRNA (PMID 36246901)
- [Particulate Matter results in increased abundance of Nitrates] which results in increased expression of HINT3 mRNA (PMID 35964746)
- [Air Pollutants results in increased abundance of Particulate Matter] which results in increased expression of HIP1 mRNA (PMID 32579111)
- [Air Pollutants results in increased abundance of Particulate Matter] which results in increased expression of HIPK4 mRNA (PMID 32579111)
- [Air Pollutants results in increased abundance of Particulate Matter] which results in increased expression of HIRIP3 mRNA (PMID 34356074)
- [Air Pollutants results in increased abundance of Particulate Matter] which results in increased expression of HIVEP3 mRNA (PMID 32579111)
- [Air Pollutants results in increased abundance of Particulate Matter] which results in decreased expression of HJURP mRNA (PMID 36008994)
- [Air Pollutants results in increased abundance of Particulate Matter] which results in increased expression of HK1 mRNA (PMID 32579111)
- [Particulate Matter results in increased abundance of Nitrates] which results in increased expression of HK1 mRNA (PMID 35964746)
- [Air Pollutants results in increased abundance of Particulate Matter] which results in increased expression of HLCS mRNA (PMID 32579111)
- [Particulate Matter results in increased abundance of Nitrates] which results in increased expression of HMCES mRNA (PMID 35964746)
- [Particulate Matter results in increased abundance of Nitrates] which results in increased expression of HMG20A mRNA (PMID 35964746)
- [Particulate Matter results in increased abundance of Nitrates] which results in increased expression of HMGA1 mRNA (PMID 35964746)
- [Air Pollutants results in increased abundance of Particulate Matter] which results in increased expression of HMGA2 mRNA (PMID 36008994)
- Particulate Matter promotes the reaction [ovalbumin-alum results in increased expression of HMGB1 protein] (PMID 29540228)
- [Air Pollutants results in increased abundance of Particulate Matter] which results in decreased expression of HMGB2 mRNA (PMID 36008994)
- [Soot results in increased abundance of Particulate Matter] which results in increased expression of HMGCR mRNA (PMID 37981204)
- [Vehicle Emissions results in increased abundance of Particulate Matter] which results in decreased expression of HMGCR mRNA (PMID 36246901)
- [Particulate Matter results in increased abundance of Nitrates] which results in increased expression of HMGCS1 mRNA (PMID 35964746)
- [Vehicle Emissions results in increased abundance of Particulate Matter] which results in decreased expression of HMGCS2 mRNA (PMID 30975218)
- [Particulate Matter results in increased abundance of Nitrates] which results in increased expression of HMGN1 mRNA (PMID 35964746)
- [Particulate Matter results in increased abundance of Nitrates] which results in increased expression of HMGN2-PS mRNA (PMID 35964746)
- [Air Pollutants results in increased abundance of Particulate Matter] which results in decreased expression of HMMR mRNA (PMID 36008994)
- Acetylcysteine inhibits the reaction [Particulate Matter results in increased expression of HMOX1 mRNA] (PMID 27393915, 28555929)
- Acetylcysteine inhibits the reaction [Particulate Matter results in increased expression of HMOX1 protein] (PMID 29540228)
- [Air Pollutants results in increased abundance of Particulate Matter] which results in decreased expression of HMOX1 mRNA (PMID 29883952, 34037319)
- [Air Pollutants results in increased abundance of Particulate Matter] which results in decreased expression of HMOX1 protein (PMID 34037319, 37263574)
- [Air Pollutants results in increased abundance of Particulate Matter] which results in increased expression of HMOX1 mRNA (PMID 30682754, 36008994)
- astaxanthine inhibits the reaction [[Vehicle Emissions results in increased abundance of Particulate Matter] which results in increased expression of HMOX1 mRNA] (PMID 33008094)
- astaxanthine inhibits the reaction [[Vehicle Emissions results in increased abundance of Particulate Matter] which results in increased expression of HMOX1 protein] (PMID 33008094)
- Berberine inhibits the reaction [Particulate Matter results in decreased expression of HMOX1 protein] (PMID 37839514)
- Glutathione promotes the reaction [[Vehicle Emissions results in increased abundance of Particulate Matter] which results in increased expression of HMOX1 protein] (PMID 38768936)
- GYY 4137 promotes the reaction [[Vehicle Emissions results in increased abundance of Particulate Matter] which results in increased expression of HMOX1 protein] (PMID 38768936)
- Melatonin inhibits the reaction [[Particulate Matter co-treated with Dietary Fats] results in decreased expression of HMOX1 protein] (PMID 37994397)
- NFE2L2 gene mutant form inhibits the reaction [Particulate Matter analog results in increased expression of HMOX1 mRNA] (PMID 15322212)
- NFE2L2 gene mutant form inhibits the reaction [Particulate Matter results in increased expression of HMOX1 mRNA] (PMID 18614404)
- Oils, Volatile inhibits the reaction [[Air Pollutants results in increased abundance of Particulate Matter] which results in decreased expression of HMOX1 mRNA] (PMID 34037319)
- Oils, Volatile inhibits the reaction [[Air Pollutants results in increased abundance of Particulate Matter] which results in decreased expression of HMOX1 protein] (PMID 34037319)
- [Particulate Matter co-treated with Dietary Fats] results in decreased expression of HMOX1 protein (PMID 37994397)
- [Particulate Matter co-treated with Lipopolysaccharides] results in increased expression of HMOX1 mRNA (PMID 29689377)
- [[Particulate Matter co-treated with Methylene Chloride] results in increased abundance of Polycyclic Aromatic Hydrocarbons] which affects the expression of HMOX1 mRNA (PMID 29335169)
- [Particulate Matter co-treated with Nickel] results in increased expression of HMOX1 mRNA (PMID 23788629)
- [[Particulate Matter co-treated with Water] results in increased abundance of Metals] which results in increased expression of HMOX1 mRNA (PMID 29335169)
- peoniflorin promotes the reaction [Particulate Matter results in increased expression of HMOX1 protein] (PMID 38705442)
- Polymyxin B inhibits the reaction [Acetylcysteine inhibits the reaction [Particulate Matter results in increased expression of HMOX1 mRNA]] (PMID 28555929)
- [Vehicle Emissions results in increased abundance of Particulate Matter] which affects the expression of HMOX1 protein (PMID 29709705)
- [Vehicle Emissions results in increased abundance of Particulate Matter] which results in increased expression of HMOX1 mRNA (PMID 22401859, 31568751, 33008094)
- [Vehicle Emissions results in increased abundance of Particulate Matter] which results in increased expression of HMOX1 protein (PMID 33008094, 38768936)
- [[Vehicle Emissions results in increased abundance of Particulate Matter] which results in increased susceptibility to OVAL protein] which results in increased expression of HMOX1 mRNA (PMID 24365139)
- [Vitamin B 6 co-treated with Vitamin B 12 co-treated with Folic Acid] inhibits the reaction [[Air Pollutants results in increased abundance of Particulate Matter] which results in decreased expression of HMOX1 protein] (PMID 37263574)
- [Particulate Matter results in increased abundance of Nitrates] which results in increased expression of HMOX2 mRNA (PMID 35964746)
- [Vehicle Emissions results in increased abundance of Particulate Matter] which results in increased expression of HMX2 mRNA (PMID 36246901)
- [Vehicle Emissions results in increased abundance of Particulate Matter] which results in increased expression of HNF4A mRNA (PMID 34609516)
- [Air Pollutants results in increased abundance of Particulate Matter] which results in increased expression of HNMT mRNA (PMID 32579111)
- [Particulate Matter results in increased abundance of Nitrates] which results in increased expression of HNRNPA0 mRNA (PMID 35964746)
- [Particulate Matter results in increased abundance of Nitrates] which results in increased expression of HNRNPA1 mRNA (PMID 35964746)
- [Particulate Matter results in increased abundance of Nitrates] which results in increased expression of HNRNPA2B1 mRNA (PMID 35964746)
- [Particulate Matter results in increased abundance of Nitrates] which results in increased expression of HNRNPA3 mRNA (PMID 35964746)
- [Particulate Matter results in increased abundance of Nitrates] which results in increased expression of HNRNPAB mRNA (PMID 35964746)
- [Particulate Matter results in increased abundance of Nitrates] which results in increased expression of HNRNPC mRNA (PMID 35964746)
- [Particulate Matter results in increased abundance of Nitrates] which results in increased expression of HNRNPD mRNA (PMID 35964746)
- [Soot results in increased abundance of Particulate Matter] which results in increased expression of HNRNPD mRNA (PMID 37981204)
- [Air Pollutants results in increased abundance of Particulate Matter] which results in increased expression of HNRNPDL mRNA (PMID 32579111)
- [Particulate Matter results in increased abundance of Nitrates] which results in increased expression of HNRNPF mRNA (PMID 35964746)
